MNXR130945: 3-methyl-2-oxobutanoate dehydrogenase (2-methylpropanoyl-transferring)

Reaction: Reduced acceptor (MNXM1102420) + 2-methylpropanoate (MNXM1137660) + CO2 (MNXM13) = 3-methyl-2-oxobutanoate (MNXM732866) + Acceptor (MNXM8975) + H2O (WATER)
Not balanced or not checked.
Compounds:
- Reduced acceptor (MNXM1102420; sabiorkM:3063)
- 2-methylpropanoate (MNXM1137660; chebi:48944), C4H7O2, charge -1, SMILES CC(C)C(=O)[O-]
- CO2 (MNXM13; chebi:16526), CO2, charge 0, SMILES O=C=O
- 3-methyl-2-oxobutanoate (MNXM732866; chebi:11851), C5H7O3, charge -1, SMILES CC(C)C(=O)C(=O)[O-]
- Acceptor (MNXM8975; keggC:C00028)
- H2O (WATER; mnx:WATER), H2O, charge 0, SMILES [H]O[H]
EC numbers: 1.2.4.4 (3-methyl-2-oxobutanoate dehydrogenase (2-methylpropanoyl-transferring))

The same reaction in each source database:
- SABIO-RK 11952: H2O + alpha-Ketovaline + Acceptor = H+ + CO2 + Isobutanoate + Reduced acceptor
